Organism: Homo sapiens

Complexes listed under this subunit:
LAGE3, GON7, [this subunit] [PDB; PDB:6gwj]
HT_SC_Cluster111: TP53RK, [this subunit], TPRKB [Compleat]
KEOPS: GLRX3, TP53RK, [this subunit], TPRKB [Compleat; PMID 16564010]
KEOPS complex: LAGE3, TP53RK, [this subunit], TPRKB [CORUM; PMID 22912744]
EKC/KEOPS protein complex: CTAG2, CTAG1A, LAGE3, TP53RK, [this subunit], TPRKB [Compleat; PMID 16564010]
KEOPS tRNA N6-adenosine threonylcarbamoyltransferase complex: LAGE3, TP53RK, GON7, [this subunit], TPRKB [ComplexPortal, hu.MAP, hu.MAP2; PMID 14755292, 33547416, 34614169, 31481669, 27903914; PDB:6WQX, PDB:6gwj]

Subunit: OSGEP